# The Bis(amido)imidazole Carrier (BAIC) Family (TC 2.B.46)

Transporter Classification Database family. Class 2: Electrochemical Potential-driven Transporters; subclass 2.B: Nonribosomally synthesized porters.

The Bis(amido)imidazole Carrier (BAIC) Family A series of sickle-shaped bis(amido)imidazoles have been synthesized to examine their ion transport activities. Proton-anion binding by the neutral and protonated forms of receptors assessed by 1H-NMR titration experiments confirmed better chloride binding by the protonated form of a receptor compared to its neutral form. The transport experiments across unimolecular vesicles (by HPTS and lucigenin assays) confirmed the H+/Cl- symport process under the applied pH gradient conditions. The transporter also allows anion antiport as evident from the studies under symmetrical pH conditions. The ionophoric activity by the mobile carrier mechanism has been demonstraed (Shinde and Talukdar 2019).